Target: AJM1
Organism: Homo sapiens
Identifier: C9J069
Protein name: Apical junction component 1 homolog

Regulation collected from pathway and interaction resources:
1. HIF1A (Hypoxia-inducible factor 1-alpha) regulates transcription of AJM1 [HTRIdb; PMID 19828020]

Intercellular roles and location: plasma membrane